CCDC71L: innate immunity interactions
Curated in InnateDB. Organism: Homo sapiens.

CCDC71L interacts with POLR2F (transcriptional regulation; CCDC71L dna). chromatin immunoprecipitation assay, lymphocyte, Burkitt lymphoma cell line, PMID 23994473